ultra-long-chain fatty acid biosynthesis (MetaCyc pathway; reactions matched in BKMS-react)

1. malonyl-CoA + cerotoyl-CoA + H+ = 3-oxooctacosanoyl-CoA + CO2 + coenzyme A
   enzyme: very-long-chain 3-oxoacyl-CoA synthase (EC 2.3.1.199) [Homo sapiens ELOVL1, ELOVL2, ELOVL3, ELOVL4, ELOVL5, ELOVL6, ELOVL7; Mus musculus Elovl1, Elovl2, Elovl3, Elovl4, Elovl5, Elovl6, Elovl7; Saccharomyces cerevisiae S288C ELO1, ELO2, ELO3; Arabidopsis thaliana FDH, KCS11, KCS12, HIC, KCS14, KCS15, KCS16, KCS17, FAE1, KCS19, KCS1, KCS20]
   note: natural substrates
   ids: MetaCyc RXN-20332
2. malonyl-CoA + octacosanoyl-CoA + H+ = 3-oxotriacontanoyl-CoA + CO2 + coenzyme A
   enzyme: very-long-chain 3-oxoacyl-CoA synthase (EC 2.3.1.199) [Homo sapiens ELOVL1, ELOVL2, ELOVL3, ELOVL4, ELOVL5, ELOVL6, ELOVL7; Mus musculus Elovl1, Elovl2, Elovl3, Elovl4, Elovl5, Elovl6, Elovl7; Saccharomyces cerevisiae S288C ELO1, ELO2, ELO3; Arabidopsis thaliana FDH, KCS11, KCS12, HIC, KCS14, KCS15, KCS16, KCS17, FAE1, KCS19, KCS1, KCS20]
   note: natural substrates
   ids: MetaCyc RXN-20336
3. malonyl-CoA + triacontanoyl-CoA + H+ = 3-oxodotriacontanoyl-CoA + CO2 + coenzyme A
   enzyme: very-long-chain 3-oxoacyl-CoA synthase (EC 2.3.1.199) [Homo sapiens ELOVL1, ELOVL2, ELOVL3, ELOVL4, ELOVL5, ELOVL6, ELOVL7; Mus musculus Elovl1, Elovl2, Elovl3, Elovl4, Elovl5, Elovl6, Elovl7; Saccharomyces cerevisiae S288C ELO1, ELO2, ELO3; Arabidopsis thaliana FDH, KCS11, KCS12, HIC, KCS14, KCS15, KCS16, KCS17, FAE1, KCS19, KCS1, KCS20]
   note: natural substrates
   ids: MetaCyc RXN-20340
4. malonyl-CoA + dotriacontanoyl-CoA + H+ = 3-oxotetratriacontanoyl-CoA + CO2 + coenzyme A
   enzyme: very-long-chain 3-oxoacyl-CoA synthase (EC 2.3.1.199) [Homo sapiens ELOVL1, ELOVL2, ELOVL3, ELOVL4, ELOVL5, ELOVL6, ELOVL7; Mus musculus Elovl1, Elovl2, Elovl3, Elovl4, Elovl5, Elovl6, Elovl7; Saccharomyces cerevisiae S288C ELO1, ELO2, ELO3; Arabidopsis thaliana FDH, KCS11, KCS12, HIC, KCS14, KCS15, KCS16, KCS17, FAE1, KCS19, KCS1, KCS20]
   note: natural substrates
   ids: MetaCyc RXN-20344
5. malonyl-CoA + tetratriacontanoyl-CoA + H+ = 3-oxohexatriacontanoyl-CoA + CO2 + coenzyme A
   enzyme: very-long-chain 3-oxoacyl-CoA synthase (EC 2.3.1.199) [Homo sapiens ELOVL1, ELOVL2, ELOVL3, ELOVL4, ELOVL5, ELOVL6, ELOVL7; Mus musculus Elovl1, Elovl2, Elovl3, Elovl4, Elovl5, Elovl6, Elovl7; Saccharomyces cerevisiae S288C ELO1, ELO2, ELO3; Arabidopsis thaliana FDH, KCS11, KCS12, HIC, KCS14, KCS15, KCS16, KCS17, FAE1, KCS19, KCS1, KCS20]
   note: natural substrates
   ids: MetaCyc RXN-20348
6. (3R)-3-hydroxyoctacosanoyl-CoA + NADP+ = 3-oxooctacosanoyl-CoA + NADPH + H+
   enzyme: very-long-chain 3-oxoacyl-CoA reductase (EC 1.1.1.330) [Homo sapiens HSD17B12; Mus musculus Hsd17b12; Saccharomyces cerevisiae S288C IFA38; Arabidopsis thaliana KCR1]
   note: natural substrates
   ids: MetaCyc RXN-20333
7. (3R)-3-hydroxyoctacosanoyl-CoA = trans-octacos-2-enoyl-CoA + H2O
   enzyme: very-long-chain (3R)-3-hydroxyacyl-CoA dehydratase (EC 4.2.1.134) [Homo sapiens HACD1, HACD2, HACD3, HACD4; Mus musculus Hacd1, Hacd2, Hacd3, Hacd4; Saccharomyces cerevisiae S288C PHS1; Arabidopsis thaliana PAS2]
   note: natural substrates
   ids: MetaCyc RXN-20334
8. octacosanoyl-CoA + NADP+ = trans-octacos-2-enoyl-CoA + NADPH + H+
   enzyme: very-long-chain enoyl-CoA reductase (EC 1.3.1.93) [Homo sapiens TECR; Mus musculus Tecr; Saccharomyces cerevisiae S288C TSC13; Arabidopsis thaliana ECR]
   note: natural substrates
   ids: MetaCyc RXN-20335
9. (3R)-3-hydroxytriacontanoyl-CoA + NADP+ = 3-oxotriacontanoyl-CoA + NADPH + H+
   enzyme: very-long-chain 3-oxoacyl-CoA reductase (EC 1.1.1.330) [Homo sapiens HSD17B12; Mus musculus Hsd17b12; Saccharomyces cerevisiae S288C IFA38; Arabidopsis thaliana KCR1]
   note: natural substrates
   ids: MetaCyc RXN-20337
10. (3R)-3-hydroxytriacontanoyl-CoA = trans-triaconta-2-enoyl-CoA + H2O
   enzyme: very-long-chain (3R)-3-hydroxyacyl-CoA dehydratase (EC 4.2.1.134) [Homo sapiens HACD1, HACD2, HACD3, HACD4; Mus musculus Hacd1, Hacd2, Hacd3, Hacd4; Saccharomyces cerevisiae S288C PHS1; Arabidopsis thaliana PAS2]
   note: natural substrates
   ids: MetaCyc RXN-20338
11. triacontanoyl-CoA + NADP+ = trans-triaconta-2-enoyl-CoA + NADPH + H+
   enzyme: very-long-chain enoyl-CoA reductase (EC 1.3.1.93) [Homo sapiens TECR; Mus musculus Tecr; Saccharomyces cerevisiae S288C TSC13; Arabidopsis thaliana ECR]
   note: natural substrates
   ids: MetaCyc RXN-20339
12. (3R)-3-hydroxydotriacontanoyl-CoA + NADP+ = 3-oxodotriacontanoyl-CoA + NADPH + H+
   enzyme: very-long-chain 3-oxoacyl-CoA reductase (EC 1.1.1.330) [Homo sapiens HSD17B12; Mus musculus Hsd17b12; Saccharomyces cerevisiae S288C IFA38; Arabidopsis thaliana KCR1]
   note: natural substrates
   ids: MetaCyc RXN-20341
13. (3R)-3-hydroxydotriacontanoyl-CoA = trans-dotriaconta-2-enoyl-CoA + H2O
   enzyme: very-long-chain (3R)-3-hydroxyacyl-CoA dehydratase (EC 4.2.1.134) [Homo sapiens HACD1, HACD2, HACD3, HACD4; Mus musculus Hacd1, Hacd2, Hacd3, Hacd4; Saccharomyces cerevisiae S288C PHS1; Arabidopsis thaliana PAS2]
   note: natural substrates
   ids: MetaCyc RXN-20342
14. dotriacontanoyl-CoA + NADP+ = trans-dotriaconta-2-enoyl-CoA + NADPH + H+
   enzyme: very-long-chain enoyl-CoA reductase (EC 1.3.1.93) [Homo sapiens TECR; Mus musculus Tecr; Saccharomyces cerevisiae S288C TSC13; Arabidopsis thaliana ECR]
   note: natural substrates
   ids: MetaCyc RXN-20343
15. (3R)-3-hydroxytetratriacontanoyl-CoA + NADP+ = 3-oxotetratriacontanoyl-CoA + NADPH + H+
   enzyme: very-long-chain 3-oxoacyl-CoA reductase (EC 1.1.1.330) [Homo sapiens HSD17B12; Mus musculus Hsd17b12; Saccharomyces cerevisiae S288C IFA38; Arabidopsis thaliana KCR1]
   note: natural substrates
   ids: MetaCyc RXN-20345
16. (3R)-3-hydroxytetratriacontanoyl-CoA = trans-tetratriaconta-2-enoyl-CoA + H2O
   enzyme: very-long-chain (3R)-3-hydroxyacyl-CoA dehydratase (EC 4.2.1.134) [Homo sapiens HACD1, HACD2, HACD3, HACD4; Mus musculus Hacd1, Hacd2, Hacd3, Hacd4; Saccharomyces cerevisiae S288C PHS1; Arabidopsis thaliana PAS2]
   note: natural substrates
   ids: MetaCyc RXN-20346
17. tetratriacontanoyl-CoA + NADP+ = trans-tetratriaconta-2-enoyl-CoA + NADPH + H+
   enzyme: very-long-chain enoyl-CoA reductase (EC 1.3.1.93) [Homo sapiens TECR; Mus musculus Tecr; Saccharomyces cerevisiae S288C TSC13; Arabidopsis thaliana ECR]
   note: natural substrates
   ids: MetaCyc RXN-20347
18. (3R)-3-hydroxyhexatriacontanoyl-CoA + NADP+ = 3-oxohexatriacontanoyl-CoA + NADPH + H+
   enzyme: very-long-chain 3-oxoacyl-CoA reductase (EC 1.1.1.330) [Homo sapiens HSD17B12; Mus musculus Hsd17b12; Saccharomyces cerevisiae S288C IFA38; Arabidopsis thaliana KCR1]
   note: natural substrates
   ids: MetaCyc RXN-20349
19. (3R)-3-hydroxyhexatriacontanoyl-CoA = trans-hexatriaconta-2-enoyl-CoA + H2O
   enzyme: very-long-chain (3R)-3-hydroxyacyl-CoA dehydratase (EC 4.2.1.134) [Homo sapiens HACD1, HACD2, HACD3, HACD4; Mus musculus Hacd1, Hacd2, Hacd3, Hacd4; Saccharomyces cerevisiae S288C PHS1; Arabidopsis thaliana PAS2]
   note: natural substrates
   ids: MetaCyc RXN-20350
20. hexatriacontanoyl-CoA + NADP+ = trans-hexatriaconta-2-enoyl-CoA + NADPH + H+
   enzyme: very-long-chain enoyl-CoA reductase (EC 1.3.1.93) [Homo sapiens TECR; Mus musculus Tecr; Saccharomyces cerevisiae S288C TSC13; Arabidopsis thaliana ECR]
   note: natural substrates
   ids: MetaCyc RXN-20351
Gene names in square brackets are Swiss-Prot proteins with that EC number.